Streptokinase Action Pathway
Source: PathBank, through Pathway Commons. Organism: Homo sapiens.
Pathway Commons derived these pairs by rule from the database's reactions. Any PMIDs belong to those reactions, and may not test the pair.

Binary relations derived from the pathway's reactions:
Each of F13A1, F13B changes the state of FGA, FGB, FGG.
vitamin K epoxide is consumed under control of GGCX; VKORC1 [PMID 23928358, 29581108].
vitamin K epoxide is used to produce phylloquinone.
Each of GGCX, VKORC1 controls production of phylloquinone.
Found in complexes with one another: FGA, FGB, FGG [PMID 19296670].
Found in complexes with one another: F13A1, F13B [PMID 12524220, 14681455, 27363989].
Found in complexes with one another: F3, F7 [PMID 7662667, 12787023].
Found in complexes with one another: F8, F9.

Genes (11): F13A1, F13B, F3, F7, F8, F9, FGA, FGB, FGG, GGCX, VKORC1
Small molecules (2): phylloquinone; vitamin K epoxide